Schematic model showing that vitamin D inhibited the growth of OSCC cells through the LUCAT1-MAPK signalling pathway
Vitamin D inhibits the proliferation of Oral Squamous Cell Carcinoma by suppressing lncRNA LUCAT1 through the MAPK pathway. Tingting Jin, et al. J Cancer. 2020;11(20):5971-5981. PMC7477417, F6

A schematic model showing that vitamin D inhibited the growth of OSCC cells through the LUCAT1-MAPK signalling pathway.
